# C-to-U editosome complex
Organism: Mus musculus
Complex Portal accession: CPX-1098
Also called: ABBP1-ACF-APOBEC1-GRYRBP complex; ABBP1-ASF-APOBEC1-GRYRBP complex; ApoB mRNA editing enzyme complex; Apolipoprotein B mRNA-editing enzyme complex; APOBEC-1 editosome complex; APOBEC1 editosome complex; C to U editosome complex; ApoB mRNA-editing enzyme complex; Apolipoprotein B mRNA editing enzyme complex

mRNA editing complex that deaminates a CAA (Gln) to an UAA (Stop) codon in the ApoB mRNA in the luminal gastrointestinal tract and liver in healthy individuals, resulting in the generation of a truncated ApoB48 protein (E9Q414-PRO_0000420970) which mediates the absorption of dietary lipid from the intestine. The complex recognizes, and binds to, an 11-nucleotide mooring sequence downstream of the editing site and, in addition to C to U editing, also protects the edited ApoB mRNA from nonsense-mediated decay. APOBEC1 mediates nucleocytoplasmic shuttling via its respective nuclear localisation and export signals. The editosome binds its target mRNA in the nucleus and retains its edited form during nuclear export, transporting the ApoB48 RNA to the cytoplasm for translation. May play a role in the epigenetic regulation of gene expression via Apobec1's oxidative demetylation activity of 5-hydroxymethylcytosines (5hmCs). The holocomplex contains at a minimum APOBEC1, A1CF and SYNCRIP. HNRNPAB may form a separate complex with APOBEC1. High concentrations of SYNCRIP preferentially bind to A1CF causing abrogation of mRNA editing.

Properties: A1CF and HNRNPAB bind APOBEC1 via their glycine-rich c-terminal regions. A1CF, HNRNPAB and/or SYNCRIP activate docking of APOBEC1 to the mRNA. Interact preferentially with AU-rich mRNA sequences.

Gene Ontology: cytosine deaminase activity (GO:0004126); negative regulation of nuclear-transcribed mRNA catabolic process, nonsense-mediated decay (GO:2000623); nucleus (GO:0005634); mRNA editing complex (GO:0045293); sequence-specific mRNA binding (GO:1990825); mRNA modification (GO:0016556); chromosomal 5-methylcytosine DNA demethylation pathway (GO:0141166)

Components:
1. zinc(2+) (CHEBI:29105), 2 copies
2. Apobec1 (C->U-editing enzyme APOBEC-1, UniProt P51908), 2 copies
3. A1cf (APOBEC1 complementation factor, UniProt Q5YD48)
4. Syncrip (Heterogeneous nuclear ribonucleoprotein Q, UniProt Q7TMK9-1)
5. Hnrnpab (Heterogeneous nuclear ribonucleoprotein A/B, UniProt Q99020)

EC: 3.5.4.36
Evidence: biological system reconstruction evidence based on inference from background scientific knowledge used in manual assertion (ECO:0005547)
References: PMID 21496894, PMID 11727199, PMID 8999813, PMID 11352648, PMID 12881431, PMID 11134005